Ivalin
KEGG compound C09488

[Properties]
- Formula: C15H20O3
- Exact mass: 248.1412
- Mol weight: 248.3175

[Classification]
- Phytochemical compounds > Terpenoids > Sesquiterpenoids (C15) > Eudesmanes

[Cross-references]
- CAS: 5938-03-4
- PubChem: 11679
- ChEBI: 6077
- KNApSAcK: C00003310
- 3DMET: B03014
- NIKKAJI: J12.745K
